MazG is a NTP and dNTP pyrophosphohydrolase, and at least in Thermotoga it is a pyrophosphatase.

Although it sounds like a Nudix protein, it is not essential, deletion is not mutagenic,
and 2-hybrid studies suggest an interaction with Era GTPase. In addition, it's substrates seem
to be the canonical nucleotides, not analogs.

This subsystem exists only due to its broad distribution

Might be a pseudogene in Bartonella quintana str. Toulouse

These are the curators' notes on the SEED subsystem Nucleoside triphosphate pyrophosphohydrolase MazG.